NCOR2-PPARG complex
Homo sapiens, CORUM

3T3-L1 cells lacking either Ncor1 (NCoR) or Ncor2 (SMRT) exhibit enhanced expression of adipocyte-specific genes, suggesting that nuclear receptor corepressors modulate adipogenesis via effects on PPARG activity (PMID: 15691842). PPARG and NCOR2 (SMRT) coimmunoprecipitation decreases in the treatment of the PPARG agonist troglitazone, indicating that troglitazone induces redistribution of corepressor NCOR2 from PPARG to activated STAT3.

Synonyms: SMRT-PPARG complex
Functions: nucleus
Drugs: Using coimmunoprecipitation experiments in KAS6/1 cells, it was shown that troglitazone inhibits the formation of the NCOR2-PPARG complex (PMID: 14975242). Using two-hybrid experiments, it was shown that pioglitazone inhibits the formation of the mouse Ncor1-Pparg (long isoform) complex (PMID: 15691842).
Cell line: KAS6/1 cells
Purification: coimmunoprecipitation
Reference: PMID 14975242

Subunits (2):
- NCOR2 (nuclear receptor corepressor 2): Nuclear receptor corepressor 2
- PPARG (peroxisome proliferator activated receptor gamma): Peroxisome proliferator-activated receptor gamma
